RHEA:60220: N(6)-methyl-L-lysyl(4)-[histone H3] + 2-oxoglutarate + O2 = L-lysyl(4)-[histone H3] + formaldehyde + succinate + CO2

Left side:
- N(6)-methyl-L-lysyl(4)-[histone H3]: GENERIC:15543; reactive part N(6)-methyl-L-lysine residue (CHEBI:61929, position 4)
- 2-oxoglutarate [2-oxoglutarate(2−)]: CHEBI:16810; formula C5H4O5, charge -2; SMILES O=C([O-])CCC(=O)C(=O)[O-]
- O2 [dioxygen]: CHEBI:15379; formula O2, charge 0; SMILES O=O
Right side:
- L-lysyl(4)-[histone H3]: GENERIC:15547; reactive part L-lysine residue (CHEBI:29969)
- formaldehyde: CHEBI:16842; formula CH2O, charge 0; SMILES C=O
- succinate [succinate(2−)]: CHEBI:30031; formula C4H4O4, charge -2; SMILES O=C([O-])CCC(=O)[O-]
- CO2 [carbon dioxide]: CHEBI:16526; formula CO2, charge 0; SMILES O=C=O
Reaction SMILES (left to right): *N[C@@H](CCCC[NH2+]C)C(*)=O.O=C([O-])CCC(=O)C(=O)[O-].O=O>>*N[C@@H](CCCC[NH3+])C(*)=O.[H]C([H])=O.O=C([O-])CCC(=O)[O-].O=C=O
Status: approved, chemically balanced.
Cross-references: MetaCyc RXN-20634
Comment: RHEA:60212 part of RHEA:60208
Specific form of: N(6)-methyl-L-lysyl-[protein] + 2-oxoglutarate + O2 = L-lysyl-[protein] + formaldehyde + succinate + CO2 (RHEA:60924)

Enzymes curated in Swiss-Prot (3 proteins, 1 organisms):
- Arabidopsis thaliana (Mouse-ear cress): JMJ16, Putative lysine-specific demethylase JMJ16 (C0SUT9; physiological direction left-to-right; experimental; PMID:30712008, PMID:32572214); JMJ17, Lysine-specific demethylase JMJ17 (F4I240; physiological direction left-to-right; experimental; PMID:31038749); JMJ14, Lysine-specific demethylase JMJ14 (Q8GUI6; physiological direction left-to-right; experimental; PMID:19946624, PMID:20177424, PMID:20202164, PMID:29233856)

Literature: PMID:17310255, PMID:17320163, PMID:17320160, PMID:17320161
